Anaplerotic Reactions in an organism that the file does not name
Subsystem of Published model iCB925, a genome-scale metabolic model of an organism that the file does not name. It holds 4 reactions and 5 genes.
The model file names no subsystems; reactions are grouped by the subsystem or pathway that their identifiers have in BiGG, VMH, KEGG or MetaCyc, so a group may be only a fragment of its pathway.

1. Malic enzyme (NAD), EC 1.1.1.38, 1.1.1.39
   mal-L + nad => co2 + nadh + pyr  (cytoplasm)
   Genes: Cbei_4008 or Cbei_5075

2. Malic enzyme (NADP), EC 1.1.1.40
   mal-L + nadp => co2 + nadph + pyr  (cytoplasm)
   Genes: Cbei_4008 or Cbei_5075

3. Inorganic diphosphatase, EC 3.6.1.1
   h2o + ppi => h + 2 pi  (cytoplasm)
   Genes: Cbei_5050 or Cbei_4245

4. Phosphoenolpyruvate carboxykinase, EC 4.1.1.49
   atp + oaa => adp + co2 + pep  (cytoplasm)
   Genes: Cbei_1025

Genes: Cbei_4008, Cbei_5075, Cbei_5050, Cbei_4245, Cbei_1025